EEPD1 (Homo sapiens): relations recorded in Comparative Toxicogenomics Database

EEPD1 is affected by 17beta-estradiol [PMID 22574217]; Arsenic [PMID 25304211]; Copper [PMID 20971185]; FR900359 [PMID 37730182]; Lactic Acid [PMID 30851411]; N(alpha)-methyl-L-tryptophan [PMID 31054353]; S-(1,2-dichlorovinyl)-L-cysteine [PMID 35811015]; acrylamide [PMID 28959563, 32763439]; aflatoxin B1 [PMID 27153756, 30157460]; all-trans-retinoic acid [PMID 33167477]; amiodarone [PMID 19774075]; aristolochic acid A [PMID 33212167]; atrazine [PMID 22378314]; benzo[a]pyrene [PMID 27901495]; bisphenol A [PMID 27685785, 28505145, 29275510, 30816183, 31601247, 34585602 and 1 more]; caffeine [PMID 35688186]; calcitriol [PMID 16002434]; cisplatin [PMID 27594783]; copper(II) sulfate [PMID 18579281, 19549813]; dexamethasone [PMID 25047013]; dicrotophos [PMID 28302478]; dioxygen [PMID 26516004]; hydroquinone O-beta-D-glucopyranoside [PMID 17103032]; lead(0) [PMID 28903495, 31636367]; leflunomide [PMID 28988120].
EEPD1 is affected by lipopolysaccharide [PMID 25613284, 35811015]; melphalan [PMID 22363485]; nickel atom [PMID 25583101]; ozone [PMID 35430440]; paracetamol [PMID 22230336, 33387578]; silicon dioxide [PMID 25895662]; sodium arsenite [PMID 34032870]; testosterone [PMID 33359661]; thapsigargin [PMID 22378314]; trichostatin A [PMID 28542535]; tunicamycin [PMID 22378314]; urethane [PMID 28818685].